PAK6: innate immunity interactions
Curated in InnateDB. Organism: Homo sapiens.

APP physically associates with PAK6 (physical association). protein array, PMID 21832049